Target: AGT
Organism: Homo sapiens
Identifier: P01019
Protein name: Angiotensinogen

Regulation collected from pathway and interaction resources:
- ACE (Angiotensin-converting enzyme) activates AGT [BioGRID, HINT, Lit-BM-17, SIGNOR; PMID 23056909, 10969042, 15283675, 11076943]
- REN (Renin) activates AGT [DIP, HINT, InnateDB, KEGG-MEDICUS, Lit-BM-17, SIGNOR; PMID 20927107, 12045255, 30563843, 16816138]
- ACE2 (Angiotensin-converting enzyme 2) activates AGT [HINT, HPRD, InnateDB, IntAct, SIGNOR; PMID 10969042, 15283675, 11815627]
- CTSG (Cathepsin G) activates AGT [HINT, HPRD, SIGNOR, Wang; PMID 10899625, 11747312]
- ELANE (Neutrophil elastase) activates AGT [SIGNOR; PMID 11747312]
- HNF4A (Hepatocyte nuclear factor 4-alpha) acts on AGT [SPIKE; PMID 10574924]
- PRTN3 (Myeloblastin) activates AGT [SIGNOR; PMID 11747312]
- Signalling regulators without a cited paper, each activates AGT: FOS, HIF1A, IL6, JUND, PPARA, TGFB1 [Wang]
- Signalling regulators without a cited paper, each inhibits AGT: NR0B2 [Wang]
- NFKB1 complex induces transcription of AGT [DoRothEA-A, ExTRI, HTRI, NTNU.Curated, TRRUST; PMID 10628750, 2106065, 8613256, 8833654]
- NFKB1+NFKB2 complex induces transcription of AGT [DoRothEA-A, ExTRI, HTRI, NTNU.Curated, TRRUST; PMID 10628750, 2106065, 8613256, 8833654]
- NFKB1+REL complex induces transcription of AGT [DoRothEA-A, ExTRI, HTRI, NTNU.Curated, TRRUST; PMID 10628750, 2106065, 8613256, 8833654]
- NFKB1+RELA complex induces transcription of AGT [DoRothEA-A, ExTRI, HTRI, NTNU.Curated, TRRUST; PMID 10628750, 2106065, 8613256, 8833654]
- NFKB1+RELB complex induces transcription of AGT [DoRothEA-A, ExTRI, HTRI, NTNU.Curated, TRRUST; PMID 10628750, 2106065, 8613256, 8833654]
- NFKB2 complex induces transcription of AGT [DoRothEA-A, ExTRI, HTRI, NTNU.Curated, TRRUST; PMID 10628750, 2106065, 8613256, 8833654]
- NFKB2+REL complex induces transcription of AGT [DoRothEA-A, ExTRI, HTRI, NTNU.Curated, TRRUST; PMID 10628750, 2106065, 8613256, 8833654]
- NFKB2+RELA complex induces transcription of AGT [DoRothEA-A, ExTRI, HTRI, NTNU.Curated, TRRUST; PMID 10628750, 2106065, 8613256, 8833654]
- NFKB2+RELB complex induces transcription of AGT [DoRothEA-A, ExTRI, HTRI, NTNU.Curated, TRRUST; PMID 10628750, 2106065, 8613256, 8833654]
- NR3C1 (Glucocorticoid receptor) induces transcription of AGT [ExTRI, NTNU.Curated; PMID 15630592, 15854165, 17475670, 20978123]
- REL complex induces transcription of AGT [DoRothEA-A, ExTRI, HTRI, NTNU.Curated, TRRUST; PMID 10628750, 2106065, 8613256, 8833654]
- RELA complex induces transcription of AGT [DoRothEA-A, ExTRI, HTRI, NTNU.Curated, TRRUST; PMID 10628750, 2106065, 8613256, 8833654]
- RELA+RELB complex induces transcription of AGT [DoRothEA-A, ExTRI, HTRI, NTNU.Curated, TRRUST; PMID 10628750, 2106065, 8613256, 8833654]
- RELB complex induces transcription of AGT [DoRothEA-A, ExTRI, HTRI, NTNU.Curated, TRRUST; PMID 10628750, 2106065, 8613256, 8833654]
- REL+RELA complex induces transcription of AGT [DoRothEA-A, ExTRI, HTRI, NTNU.Curated, TRRUST; PMID 10628750, 2106065, 8613256, 8833654]
- REL+RELB complex induces transcription of AGT [DoRothEA-A, ExTRI, HTRI, NTNU.Curated, TRRUST; PMID 10628750, 2106065, 8613256, 8833654]
- STAT3 (Signal transducer and activator of transcription 3) induces transcription of AGT [ExTRI, IntAct, NTNU.Curated, DoRothEA confidence D; PMID 10856262, 11923478, 16285960, 16949687]
- FOSB+JUN complex induces transcription of AGT [ExTRI, NTNU.Curated; PMID 18309110, 19211927, 19220857]
- FOSB+JUNB complex induces transcription of AGT [ExTRI, NTNU.Curated; PMID 18309110, 19211927, 19220857]
- FOSB+JUND complex induces transcription of AGT [ExTRI, NTNU.Curated; PMID 18309110, 19211927, 19220857]
- FOSL1+JUN complex induces transcription of AGT [ExTRI, NTNU.Curated; PMID 18309110, 19211927, 19220857]
- FOSL1+JUNB complex induces transcription of AGT [ExTRI, NTNU.Curated; PMID 18309110, 19211927, 19220857]
- FOSL1+JUND complex induces transcription of AGT [ExTRI, NTNU.Curated; PMID 18309110, 19211927, 19220857]
- FOSL2+JUN complex induces transcription of AGT [ExTRI, NTNU.Curated; PMID 18309110, 19211927, 19220857]
- FOSL2+JUNB complex induces transcription of AGT [ExTRI, NTNU.Curated; PMID 18309110, 19211927, 19220857]
- FOSL2+JUND complex induces transcription of AGT [ExTRI, NTNU.Curated; PMID 18309110, 19211927, 19220857]
- FOS+JUN complex induces transcription of AGT [ExTRI, NTNU.Curated; PMID 18309110, 19211927, 19220857]
- FOS+JUNB complex induces transcription of AGT [ExTRI, NTNU.Curated; PMID 18309110, 19211927, 19220857]
- FOS+JUND complex induces transcription of AGT [ExTRI, NTNU.Curated; PMID 18309110, 19211927, 19220857]
- HNF1A (Hepatocyte nuclear factor 1-alpha) induces transcription of AGT [ExTRI, HTRI, HTRIdb, NTNU.Curated, DoRothEA confidence D; PMID 1515023, 17475670, 20978123]
- HNF4A (Hepatocyte nuclear factor 4-alpha) induces transcription of AGT [ENCODE-proximal, ExTRI, GEREDB, PAZAR, ReMap, DoRothEA confidence B; PMID 20684663, 21298017, 10574924]
- JUN complex induces transcription of AGT [ExTRI, NTNU.Curated; PMID 18309110, 19211927, 19220857]
- JUNB complex induces transcription of AGT [ExTRI, NTNU.Curated; PMID 18309110, 19211927, 19220857]
- JUNB+JUND complex induces transcription of AGT [ExTRI, NTNU.Curated; PMID 18309110, 19211927, 19220857]
- JUND complex induces transcription of AGT [ExTRI, NTNU.Curated; PMID 18309110, 19211927, 19220857]
- JUN+JUNB complex induces transcription of AGT [ExTRI, NTNU.Curated; PMID 18309110, 19211927, 19220857]
- JUN+JUND complex induces transcription of AGT [ExTRI, NTNU.Curated; PMID 18309110, 19211927, 19220857]
- RELA (Transcription factor p65) induces transcription of AGT [ExTRI, NTNU.Curated, RegNetwork, TRED, TRRUST, DoRothEA confidence A; PMID 10628750, 8613256, 8833654]
- CEBPA (CCAAT/enhancer-binding protein alpha) induces transcription of AGT [ExTRI, NTNU.Curated, PAZAR, RegNetwork, TRED, DoRothEA confidence A; PMID 19564408, 24191285]
- CEBPG (CCAAT/enhancer-binding protein gamma) induces transcription of AGT [ExTRI, NTNU.Curated; PMID 7951412, 9621116]
- JUN (Transcription factor Jun) induces transcription of AGT [NTNU.Curated; PMID 18309110, 19220857]
- NFKB1 (Nuclear factor NF-kappa-B p105 subunit) induces transcription of AGT [DoRothEA-A, ExTRI, HTRI, HTRIdb, NTNU.Curated, TRRUST, DoRothEA confidence A; PMID 10628750, 8613256]
- PPARA (Peroxisome proliferator-activated receptor alpha) induces transcription of AGT [ExTRI, GEREDB, NTNU.Curated; PMID 15067378, 20613959]
- TTF1 (Transcription termination factor 1) induces transcription of AGT [ExTRI, NTNU.Curated; PMID 12730191, 18395010]
- USF1 (Upstream stimulatory factor 1) represses transcription of AGT [ExTRI, TRRUST, DoRothEA confidence D; PMID 12851711, 18802024]
- USF2 (Upstream stimulatory factor 2) induces transcription of AGT [ExTRI, NTNU.Curated; PMID 18802024, 22547438]
- CREB1 (Cyclic AMP-responsive element-binding protein 1) induces transcription of AGT [ExTRI, NTNU.Curated; PMID 11108139]
- CTBP1 (C-terminal-binding protein 1) represses transcription of AGT [NTNU.Curated; PMID 19564408]
- CTBP2 (C-terminal-binding protein 2) represses transcription of AGT [NTNU.Curated; PMID 19564408]
- DBP (D site-binding protein) induces transcription of AGT [ExTRI, NTNU.Curated; PMID 9790965]
- HIF1A (Hypoxia-inducible factor 1-alpha) induces transcription of AGT [ExTRI, NTNU.Curated, TFe, DoRothEA confidence A; PMID 19211927]
- JUND (Transcription factor JunD) induces transcription of AGT [ENCODE-distal, ExTRI, NTNU.Curated; PMID 19211927]
- MYOD1 (Myoblast determination protein 1) induces transcription of AGT [ExTRI, NTNU.Curated; PMID 8220582]
- NR2C1 (Nuclear receptor subfamily 2 group C member 1) induces transcription of AGT [NTNU.Curated; PMID 10221773]
- PPARG (Peroxisome proliferator-activated receptor gamma) represses transcription of AGT [ExTRI, NTNU.Curated; PMID 19564408]
- SIN3A (Paired amphipathic helix protein Sin3a) represses transcription of AGT [GOA; PMID 22783022]
- SP1 (Transcription factor Sp1) induces transcription of AGT [ENCODE-proximal, RegNetwork, TRED, TRRUST, DoRothEA confidence A; PMID 12032593]
- SRY (Sex-determining region Y protein) induces transcription of AGT [ExTRI, NTNU.Curated; PMID 19809364]
- STAT1 (Signal transducer and activator of transcription 1-alpha/beta) induces transcription of AGT [ExTRI, NTNU.Curated, PAZAR, Pavlidis2021, DoRothEA confidence D; PMID 16949687]
- STAT5B (Signal transducer and activator of transcription 5B) induces transcription of AGT [ExTRI, NTNU.Curated; PMID 19220857]
- TFAP4 (Transcription factor AP-4) represses transcription of AGT [ExTRI, NTNU.Curated; PMID 9931457]
- YBX1 (Y-box-binding protein 1) induces transcription of AGT [DoRothEA-A, HTRI, HTRIdb, TRRUST, DoRothEA confidence A; PMID 11829142]
- Transcription factors without a cited paper, each represses transcription of AGT: NR2F1 [HOCOMOCO, TFactS, TRRD, DoRothEA confidence A]
- Binding partners, no direction known: AGT [HINT, HPRD; PMID 11709400, 1756856, 30563843]; DNPEP [HPRD, SPIKE; PMID 12895663, 16189514]; EWSR1 [HPRD, SPIKE; PMID 16189514, 16713569]; PRG2 [HPRD, SPIKE; PMID 7539791, 16189514]

Intercellular roles and location: ecm regulator, extracellular, intracellular, ligand, secreted, transmembrane
SIGNOR pathways: COVID-19 Causal Network; Fibrosis; Focal segmental glomerulosclerosis; SARS-CoV FIBROSIS